Relations of Homo sapiens PTPN6 in PhosphoSitePlus, through Pathway Commons

PTPN6 has its phosphorylation controlled by INSR [PMID 7512963, 8114715, 12468540, 14551136, 14699166, 16464493 and 28 more]; LCK [PMID 7512963, 8114715, 10488096, 12468540, 14551136, 14699166 and 36 more]; LYN [PMID 7512963, 8114715, 10488096, 12468540, 14551136, 14699166 and 36 more]; PRKCA [PMID 15269224, 25876760, 28811476, 35258455]; PRKCQ [PMID 15269224, 25876760, 28811476, 35258455]; PRKG2 [PMID 20166139, 21177494, 21253578, 21552520, 23186163, 23749302 and 1 more]; SRC [PMID 7512963, 8114715, 10488096, 12468540, 14551136, 14699166 and 36 more].